L-Tryptophan <=> Indole + Dehydroalanine
KEGG reaction R12758

[Equation]
L-Tryptophan <=> Indole + Dehydroalanine

[Compounds]
* L-Tryptophan (C00078, C11H12N2O2)
* Indole (C00463, C8H7N)
* Dehydroalanine (C02218, C3H5NO2)

[Substrate-product pairs]
* L-Tryptophan / Indole (RC00209)
* L-Tryptophan / Dehydroalanine (RC01037)

[Enzymes]
* tryptophanase (EC 4.1.99.1)

[Comment]
* a part of multi-step reaction
* ec 4.1.99.1 (see R00673, R12758+R08698)
